Transcriptome of genes encoding enzymes and proteins on the lactose synthesis pathway, including GLUT1, HK1, PGM1, UGP2, GALE, GALT, SLC35A2, LALBA, and B4-GALT1, -3, and -5
Gene regulation of UDP-galactose synthesis and transport: potential rate-limiting processes in initiation of milk production in humans. Mahmoud A. Mohammad, et al. Am J Physiol Endocrinol Metab. 2012 Aug 1;303(3):E365-E376. PMC3423122, Fig. 10

The transcriptome of genes encoding enzymes and proteins on the lactose synthesis pathway, including GLUT1, HK1, PGM1, UGP2, GALE, GALT, SLC35A2, LALBA, and β4-GALT1, -3, and -5. The transcriptome of enzymes required for the interconversion of glucose to UDP-galactose was upregulated (P < 0.01). The highest transcriptomes in abundance, fold changes, and correlation coefficients with lactose synthesis are UGP2, PGM1, and SLC35A2. GLUT1 was increased only 1.5-fold after day 7. HK1 was downregulated. Only β4-GALT3 was upregulated, whereas LALBA expression was initially high and did not change.

Possible Homo sapiens genes, matched automatically to the figure's text: HK1, LALBA, PGM1, UGP2, B4GALT1, GALT, GALE, B4GALT3, SLC35A2
